# TPP1 deficiency
KEGG variant 1200v1, Homo sapiens
Type: 
Gene: TPP1  tripeptidyl-peptidase 1 preproprotein

[Variations]
- mutations; OmimVar: 607998

[Drugs that target it]
- Cerliponase alfa: D10813<JP/US>
